Compound: Benz[j]aceanthrylene
KEGG compound C19195

[Properties]
Formula: C20H12
Exact mass: 252.0939
Mol weight: 252.3093

[Cross-references]
CAS: 202-33-5
PubChem: 124489867
ChEBI: 82290
